Kinetic measurements of one enzymatic reaction
Clarkia breweri: (iso)eugenol O-methyltransferase (EC 2.1.1.146), IEMT1 (O04385). Source: Identification of specific residues involved in substrate discrimination in two plant O-methyltransferases (PMID 10415125).
  forward direction
  values for mutant 9 (T133M/A134N/T135Q/N164T/E165A), 30.0 °C: Km(Caffeate) 0.000145 M, kcat(Caffeate) 0.001 s^-1, kcat/Km(Caffeate) 7e+06 M^-1 s^-1
  values for mutant 10 (F130L/L131C/T133M/A134N/T135Q), 30.0 °C: Km(Caffeate) 0.000109 M, kcat(Caffeate) 0.016 s^-1, kcat/Km(Caffeate) 1.5e+08 M^-1 s^-1
  values for mutant 11 (F130L/L131C/T133M/A134N/T135Q/N164T/E165A), 30.0 °C: Km(Caffeate) 0.000103 M, kcat(Caffeate) 0.012 s^-1, kcat/Km(Caffeate) 1.2e+08 M^-1 s^-1
Clarkia breweri: caffeate O-methyltransferase (EC 2.1.1.68), COMT (O23760), IEMT1 (O04385). Source: Identification of specific residues involved in substrate discrimination in two plant O-methyltransferases (PMID 10415125).
  forward direction; recombinant; 30 °C; Km(Caffeate) 7.6e-05 M, concentration(unknown compound) 0.002 to 0.2 mg/ml, kcat 0.26 s^-1, kcat/Km(Caffeate) 3.4e+09 M^-1 s^-1
Ocimum basilicum: caffeate O-methyltransferase (EC 2.1.1.68), COMT1 (Q9XGW0). Source: Characterization of phenylpropene O-methyltransferases from sweet basil: facile change of substrate specificity and convergent evolution within a plant O-methyltransferase family (PMID 11884690).
  forward direction; rate law Michaelis-Menten; recombinant; pH 7, 30 °C; concentration(S-Adenosyl-L-methionine) 0.00018 M, Vmax 1.95e-05 katal g^-1, Km(Caffeate) 4.7e-05 M, kcat 0.013 s^-1, kcat/Km(Caffeate) 2.7e+08 M^-1 s^-1
  forward direction; rate law Michaelis-Menten; recombinant; pH 7, 30 °C; Vmax 1.95e-05 katal g^-1, concentration(Caffeate) 0.001 M, kcat 0.013 s^-1, Km(S-Adenosyl-L-methionine) 6.4e-05 M
Triticum aestivum: caffeate O-methyltransferase (EC 2.1.1.68), OMT2 (Q38J50). Source: Characterization of a caffeic acid 3-O-methyltransferase from wheat and its function in lignin biosynthesis (PMID 17976886).
  forward direction; rate law Michaelis-Menten; recombinant; 30 °C; kcat/Km(Caffeate) 1.412e+06 M^-1 s^-1, Vmax 2.38e-06 ± 2.2e-07 katal g^-1, Km(Caffeate) 6.875e-05 ± 4.21e-06 M

Reaction: S-Adenosyl-L-methionine + Caffeate <-> S-Adenosyl-L-homocysteine + Ferulate (SABIO-RK)